Organism: Drosophila melanogaster

Ligands in cell-cell communication lists:
- amon (Neuroendocrine convertase 2): listed by FlyPhoneDB2; other; high rank; annotation

Receptor: tll
Protein name: Protein tailless